4-(2-bromo-6-pyrrolidin-1-ylpyridine-4-sulfonyl)phenylamine
Rattus norvegicus, Comparative Toxicogenomics Database, MeSH C473484

4-(2-bromo-6-pyrrolidin-1-ylpyridine-4-sulfonyl)phenylamine affects the expression of mRNA:
- Acaa2, Acsl1, Ahr, Aldh1a1, Apoa4, Arnt, Atp6v0c, Btg2, Ces2c, Ces2e, Cish, Cpt1a, Cyp2c11, Cyp2c6, Dab2, Ephx2, Fabp1, Gpx4, Gsta2, Hal, Hao2, Hes1, Hmgcl, Hmgcs1, Hmgcs2, Ndst1, Oat, Orm1, Pik3r1, Ppp1r9b, Ptgs1, Ralgds, Sds, Sult2a1, Ugt2b1, Zfp36l1 (PMID 14610520)

4-(2-bromo-6-pyrrolidin-1-ylpyridine-4-sulfonyl)phenylamine results in increased expression of mRNA:
- Agxt, Atn1, Atp5mc2, Cyp2b15, Cyp3a23-3a1, Cyp7b1, Eci1, Ephx1, Fabp6, Gjb5, Gsr, Hnf1a, Id2, Lgals3bp, Lin7a, Map3k1, Mcm6, Me1, P2ry2, Prkab1, Prlr, Sgk1, Sult2a1, Tcp1 (PMID 14610520)

4-(2-bromo-6-pyrrolidin-1-ylpyridine-4-sulfonyl)phenylamine results in decreased expression of mRNA:
- Ca3, Crmp1, Gnmt (PMID 14610520)
